Pathway figure: Impact of Cannabinoid Compounds on Skin Cancer
Paper: Impact of Cannabinoid Compounds on Skin Cancer. Robert Ramer, et al. Cancers (Basel). 2022 Apr;14(7):1769. PMC8997154, F2
Text mining of the figure suggests these Homo sapiens genes: TRIB3, ATG7, LOX, BAX, BCL2, GPR55
Text mining of the figure suggests these Mus musculus genes: Trib3, Atg7, Lox, Bax, Bcl2, Gpr55

Caption: Mechanisms of the growth inhibitory (upper panel) and proapoptotic (lower panel) effects of cannabinoids on melanoma cells demonstrated so far. Where a mouse is shown, the data were confirmed by in vivo experiments. The figure does not include experimental data from publications in which no experiments on the intracellular mechanism of action of cannabinoids on melanoma cells were performed. The arrows indicate the sequential causal relationships of activations, inductions, downregulation and inhibitions triggered by the indicated substances. In the cases where URB597 is listed with an inhibitory arrow directed at FAAH, URB597 resulted in an enhancement of the endocannabinoid effect shown. The dashed arrow indicates that a causal relationship between CB1 receptor inactivation and the subsequent signalling pathway has not been shown. All abbreviations are given in the text.
